2-aminoethylphosphonate degradation II

Organisms with evidence: Pseudomonas aeruginosa, Bacteroides fragilis, Sinorhizobium meliloti 1021
Source: MetaCyc
The source copy stores no step order; order and directions below are inferred from shared metabolites.

Identifier: PWY-6832
Pathway class: 2-Aminoethylphosphonate Degradation
Expected taxonomic range: Bacteria
Key reactions: phosphonoacetaldehyde dehydrogenase

Reaction steps:
1. (2-aminoethyl)phosphonate + pyruvate <=> phosphonoacetaldehyde + L-alanine (EC 2.6.1.37; 2.6.1.37-RXN)
   enzyme: 2-aminoethylphosphonate aminotransferase [Pseudomonas aeruginosa], encoded by phnW (PA1310); cofactors: pyridoxal 5'-phosphate; inhibited by carboxymethoxylamine, L-cysteine, ethylphosphonate (competitive), Hg2+, (aminomethyl)phosphonate, propylphosphonate (competitive), hydroxylamine, methylphosphonate (competitive), D-cycloserine
   enzyme: phosphonoacetaldehyde transaminase [Bacteroides fragilis], encoded by aepZ (Q5LE55)
2. phosphonoacetaldehyde + NAD+ + H2O => phosphonoacetate + NADH + 2 H+ (EC 1.2.1.-; RXN-12513)
   enzyme: phosphonoacetaldehyde dehydrogenase [Sinorhizobium meliloti], encoded by phnY (RB0979)

Genes (3): phnW, aepZ, phnY
